MNXR116276: acyl-homoserine-lactone synthase

Reaction: S-methyl-5'-thioadenosine + N-(3-oxohexanoyl)-L-homoserine lactone + H(+) + a soluble [acyl-carrier protein] = S-adenosyl-L-methionine + O-(S-3-oxohexanoylpantetheine-4'-phosphoryl)-L-serine residue
Mass and charge balanced.
Compounds:
- S-methyl-5'-thioadenosine (MNXM1101977; chebi:17509), C11H15N5O3S, charge 0, SMILES CSC[C@H]1O[C@@H](N2C=NC3=C2N=CN=C3N)[C@H](O)[C@@H]1O
- N-(3-oxohexanoyl)-L-homoserine lactone (MNXM1108352; chebi:63789), C10H15NO4, charge 0, SMILES CCCC(=O)CC(=O)N[C@H]1CCOC1=O
- H(+) (MNXM1; mnx:PROTON), H, charge 1, SMILES [H+]
- a soluble [acyl-carrier protein] (MNXM740695; metacycM:ACP), C14H25N3O8PS*2, charge -1, SMILES [*]N[C@@H](COP(=O)([O-])OCC(C)(C)[C@@H](O)C(=O)NCCC(=O)NCCS)C([*])=O
- S-adenosyl-L-methionine (MNXM1363767; chebi:59789), C15H23N6O5S, charge 1, SMILES C[S+](CC[C@H]([NH3+])C(=O)[O-])C[C@H]1O[C@@H](N2C=NC3=C2N=CN=C3N)[C@H](O)[C@@H]1O
- O-(S-3-oxohexanoylpantetheine-4'-phosphoryl)-L-serine residue (MNXM728606; chebi:78456), C20H33N3O10PS*2, charge -1, SMILES [*]N[C@@H](COP(=O)([O-])OCC(C)(C)[C@@H](O)C(=O)NCCC(=O)NCCSC(=O)CC(=O)CCC)C([*])=O
EC numbers: 2.3.1.184 (acyl-homoserine-lactone synthase)

The same reaction in each source database:
- MetaCyc RXN-10022: S-adenosyl-L-methionine + a 3-oxohexanoyl-[acp] = a soluble [acyl-carrier protein] + S-methyl-5'-thioadenosine + VAI-1 + H+
